Sodium Bicarbonate
Mus musculus, Comparative Toxicogenomics Database, MeSH D017693

Interactions in context:
- [Folic Acid co-treated with Sodium Bicarbonate] results in decreased activity of CAT protein (PMID 25559736)
- [Folic Acid co-treated with Sodium Bicarbonate] results in increased expression of NFKB2 mRNA (PMID 25559736)
- pyrrolidine dithiocarbamic acid inhibits the reaction [[Folic Acid co-treated with Sodium Bicarbonate] results in increased expression of NFKB2 mRNA] (PMID 25559736)
- [Folic Acid co-treated with Sodium Bicarbonate] results in increased expression of and affects the localization of RELA protein (PMID 25559736)
- [Folic Acid co-treated with Sodium Bicarbonate] results in increased expression of RELA mRNA (PMID 25559736)
- pyrrolidine dithiocarbamic acid inhibits the reaction [[Folic Acid co-treated with Sodium Bicarbonate] results in increased expression of and affects the localization of RELA protein] (PMID 25559736)
- pyrrolidine dithiocarbamic acid inhibits the reaction [[Folic Acid co-treated with Sodium Bicarbonate] results in increased expression of RELA mRNA] (PMID 25559736)
- [Folic Acid co-treated with Sodium Bicarbonate] results in increased expression of TNF mRNA (PMID 25559736)
- pyrrolidine dithiocarbamic acid inhibits the reaction [[Folic Acid co-treated with Sodium Bicarbonate] results in increased expression of TNF mRNA] (PMID 25559736)
- [Folic Acid co-treated with Sodium Bicarbonate] results in increased expression of and affects the localization of TRP53 protein (PMID 25559736)
- [Folic Acid co-treated with Sodium Bicarbonate] results in increased expression of TRP53 mRNA (PMID 25559736)
- pyrrolidine dithiocarbamic acid inhibits the reaction [[Folic Acid co-treated with Sodium Bicarbonate] results in increased expression of and affects the localization of TRP53 protein] (PMID 25559736)
- pyrrolidine dithiocarbamic acid inhibits the reaction [[Folic Acid co-treated with Sodium Bicarbonate] results in increased expression of TRP53 mRNA] (PMID 25559736)

Effects on cell and tissue processes:
- [Folic Acid co-treated with Sodium Bicarbonate] affects creatinine metabolic process, in Serum (PMID 25559736)
- [[Folic Acid co-treated with Sodium Bicarbonate] affects creatinine metabolic process] which results in increased abundance of Creatinine, in Serum (PMID 25559736)
- pyrrolidine dithiocarbamic acid inhibits the reaction [[[Folic Acid co-treated with Sodium Bicarbonate] affects creatinine metabolic process] which results in increased abundance of Creatinine], in Serum (PMID 25559736)
- [Folic Acid co-treated with Sodium Bicarbonate] affects glutathione metabolic process, in Kidney (PMID 25559736)
- [[Folic Acid co-treated with Sodium Bicarbonate] affects glutathione metabolic process] which results in decreased abundance of Glutathione, in Kidney (PMID 25559736)
- [[Folic Acid co-treated with Sodium Bicarbonate] affects glutathione metabolic process] which results in increased abundance of Glutathione Disulfide, in Kidney (PMID 25559736)
- pyrrolidine dithiocarbamic acid inhibits the reaction [[[Folic Acid co-treated with Sodium Bicarbonate] affects glutathione metabolic process] which results in decreased abundance of Glutathione], in Kidney (PMID 25559736)
- [Folic Acid co-treated with Sodium Bicarbonate] affects lipid catabolic process, in Kidney (PMID 25559736)
- [[Folic Acid co-treated with Sodium Bicarbonate] affects lipid catabolic process] which results in increased abundance of Malondialdehyde, in Kidney (PMID 25559736)
- [Folic Acid co-treated with Sodium Bicarbonate] results in decreased mitochondrion, in Kidney Tubules, Mitochondria (PMID 25559736)
- [Folic Acid co-treated with Sodium Bicarbonate] results in decreased mitochondrion organization, in Kidney Tubules, Mitochondria (PMID 25559736)
- [Folic Acid co-treated with Sodium Bicarbonate] results in increased necrotic cell death, in Kidney Tubules (PMID 25559736)
- [Folic Acid co-treated with Sodium Bicarbonate] affects reactive oxygen species metabolic process, in Kidney (PMID 25559736)
- [[Folic Acid co-treated with Sodium Bicarbonate] affects reactive oxygen species metabolic process] which results in increased abundance of Reactive Oxygen Species, in Kidney (PMID 25559736)
- pyrrolidine dithiocarbamic acid inhibits the reaction [[[Folic Acid co-treated with Sodium Bicarbonate] affects reactive oxygen species metabolic process] which results in increased abundance of Reactive Oxygen Species], in Kidney (PMID 25559736)
- [Folic Acid co-treated with Sodium Bicarbonate] results in decreased superoxide dismutase activity, in Kidney (PMID 25559736)
- pyrrolidine dithiocarbamic acid inhibits the reaction [[Folic Acid co-treated with Sodium Bicarbonate] results in decreased superoxide dismutase activity], in Kidney (PMID 25559736)
